Organism: Sulfurihydrogenibium sp. (strain YO3AOP1)

Sub-pathway: pimeloyl-CoA from pimelate
Step 1 of 1: 6-carboxyhexanoate--CoA ligase, gene bioW (SYO3AOP1_1703), UniProt B2V6W9, EC 6.2.1.14
  heptanedioate + ATP + CoA = 6-carboxyhexanoyl-CoA + AMP + diphosphate [RHEA:14781]
  Cofactors: Mg(2+)
  Evidence for the pathway: by sequence model

Pathway: pimeloyl-CoA biosynthesis (metabolic intermediate metabolism) in Sulfurihydrogenibium sp. (strain YO3AOP1).
